EC 2.3.1.226, carboxymethylproline synthase (SABIO-RK enzyme)
Other names: EC Classification 2.3.1.226
Class: Transferases > Acyltransferases > Acyltransferases

Reactions measured:
- H2O + Malonyl-CoA + (S)-1-Pyrroline-5-carboxylate <-> Coenzyme A + CO2 + (2S,5S)-5-Carboxymethylproline
- Malonyl-CoA <-> CO2 + Acetyl-CoA
- 2-Methylmalonyl-CoA <-> CO2 + Propanoyl-CoA
- H2O + Acetyl-CoA <-> Coenzyme A + Acetate
- H2O + Propanoyl-CoA <-> Coenzyme A + Propanoate
- H2O + Carboxymethylproline-CoA <-> Coenzyme A + (2S,5S)-5-Carboxymethylproline